MNXR170053: reaction in the MetaNetX namespace

Reaction: (15S)-hydroperoxy-(5Z,8Z,11Z,13E)-eicosatetraenoate (MNXM730447) = (13S)-hydroxy-(14S,15S)-epoxy-(5Z,8Z,11Z)-eicosatrienoate (MNXM745215)
Mass and charge balanced.

The same reaction in each source database:
- Rhea 53400: (15S)-hydroperoxy-(5Z,8Z,11Z,13E)-eicosatetraenoate = (13S)-hydroxy-(14S,15S)-epoxy-(5Z,8Z,11Z)-eicosatrienoate
